MNXR161888: Phospholipid: diacylglycerol acyltransferase (16:0/20:5(5Z,8Z,11Z,14Z,17Z)/20:4(5Z,8Z,11Z,14Z))

Reaction: 1,2-Diacyl-sn-glycerol(16:0/20:5(5Z,8Z,11Z,14Z,17Z)) (MNXM1091517) + Phosphatidylcholine(18:2(9Z,12Z)/20:4(5Z,8Z,11Z,14Z)) (MNXM1093788) = 1-18:2(9Z,12Z)-2-lysophosphatidylcholine (MNXM1091653) + Triacylglycerol (16:0/20:5(5Z,8Z,11Z,14Z,17Z)/20:4(5Z,8Z,11Z,14Z)) (MNXM1094183)
Not balanced or not checked.
Compounds:
- 1,2-Diacyl-sn-glycerol(16:0/20:5(5Z,8Z,11Z,14Z,17Z)) (MNXM1091517; biggM:12dgr160205n3)
- Phosphatidylcholine(18:2(9Z,12Z)/20:4(5Z,8Z,11Z,14Z)) (MNXM1093788; biggM:pc182n6204n6)
- 1-18:2(9Z,12Z)-2-lysophosphatidylcholine (MNXM1091653; biggM:1agpc182)
- Triacylglycerol (16:0/20:5(5Z,8Z,11Z,14Z,17Z)/20:4(5Z,8Z,11Z,14Z)) (MNXM1094183; biggM:tag160205n3204n6)

The same reaction in each source database:
- BiGG PLDAGAT_PALM_EPA_ARA_PC_5_c (Phospholipid: diacylglycerol acyltransferase (16:0/20:5(5Z,8Z,11Z,14Z,17Z)/20:4(5Z,8Z,11Z,14Z))): 1-18:2(9Z,12Z)-2-lysophosphatidylcholine + Triacylglycerol (16:0/20:5(5Z,8Z,11Z,14Z,17Z)/20:4(5Z,8Z,11Z,14Z)) = 1,2-Diacyl-sn-glycerol(16:0/20:5(5Z,8Z,11Z,14Z,17Z)) + Phosphatidylcholine(18:2(9Z,12Z)/20:4(5Z,8Z,11Z,14Z))
